Organism: Mus musculus

Ligands in cell-cell communication lists:
- Betaine: listed by MEBOCOST; metabolite transporter; PMID 32213983
- gamma-Aminobutyric acid: listed by MEBOCOST; metabolite transporter

Receptor: Slc6a12
Protein name: Sodium- and chloride-dependent betaine transporter